Reaction: a tRNA precursor with a 5' extension and a short 3' extension + phosphate = a tRNA precursor with a 5' extension + Ribonucleoside-Diphosphates
Not balanced or not checked.
Compounds:
- a tRNA precursor with a 5' extension and a short 3' extension (MNXM6226; metacycM:CPD0-2352)
- phosphate (MNXM9; chebi:43474), HO4P, charge -2, SMILES [H]OP(=O)([O-])[O-]
- a tRNA precursor with a 5' extension (MNXM7207; metacycM:CPD0-2354)
- Ribonucleoside-Diphosphates (MNXM735706; seedM:cpd28107), C5H9O10P2*, charge -2, SMILES [*][C@@H]1O[C@H](COP(=O)([O-])OP(=O)([O-])O)[C@@H](O)[C@H]1O

The same reaction in each source database:
- ModelSEED: Phosphate + CPD0-2352 = CPD0-2354 + Ribonucleoside-Diphosphates

Names: RXN0-6481.c; tRNA nucleotidyltransferase
EC numbers: 2.7.7.56 (tRNA nucleotidyltransferase)
Source identifiers: ModelSEED rxn26404
MetaNetX MNXR177731
